Pathway figure: Direct conversion from carbohydrates
Paper: Ruminal microbiome-host crosstalk stimulates the development of the ruminal epithelium in a lamb model. Limei Lin, et al. Microbiome. 2019;7:83. PMC6547527, F6

Caption: a Metabolic routes for butyrate and acetate production by direct conversion from carbohydrates. G, glucose; P, phosphate; F, fructose. b Comparisons of the relative abundance of KO enzymes related to the butyrate and acetate production pathway of lambs in the CON and ST groups by the Mann−Whiney U test (n = 4 per group). The lines inside the squares represent the median. There is no significant difference in all enzymes
